Cytochalasin D
Chlorocebus, Comparative Toxicogenomics Database, MeSH D015638

Effects on cell and tissue processes:
- Cytochalasin D results in decreased actin filament bundle assembly, in Vero Cells, Actin Cytoskeleton (PMID 25332845)
- Cytochalasin D results in decreased zonula adherens maintenance, in Vero Cells, Actin Cytoskeleton (PMID 25332845)
